delta-1-piperidine-6-carboxylic acid
Homo sapiens, Comparative Toxicogenomics Database, MeSH C008919

Interactions in context:
- PIPOX protein results in increased chemical synthesis of delta-1-piperidine-6-carboxylic acid (PMID 10772957)
